Kinetic measurements of one enzymatic reaction
Middle East respiratory syndrome-related coronavirus: enzyme, 1a (K9N638), rep (K9N7C7). Source: Thiopurine analogs and mycophenolic acid synergistically inhibit the papain-like protease of Middle East respiratory syndrome coronavirus (PMID 25542975).
  - forward direction; inhibited by 6-Mercaptopurine
  - forward direction; inhibited by Thioguanine
  - forward direction; inhibited by Mycophenolic acid
  - forward direction; inhibited by 6-Mercaptopurine; rate law Competitive inhibition; recombinant; pH 6.5, 30 °C; Ki(6-Mercaptopurine) 1.43e-05 ± 1.6e-06 M, concentration(Dabcyl-FRLKGGAPIKGV-Edans) 4e-06 to 5e-05 M, Km(Dabcyl-FRLKGGAPIKGV-Edans) 2.19e-05 ± 3.3e-06 M, kcat/Km(Dabcyl-FRLKGGAPIKGV-Edans) 213.3 ± 33.33 M^-1 s^-1, concentration(6-Mercaptopurine) 0 to 5e-05 M, kcat 0.004667 ± 0.0003333 s^-1
Middle East respiratory syndrome-related coronavirus: enzyme, 1a (K9N638), rep (K9N7C7). Source: Disulfiram can inhibit MERS and SARS coronavirus papain-like proteases via different modes (PMID 29289665).
  - forward direction; inhibited by Disulfaram; rate law Noncompetitive inhibition; recombinant; pH 6.5, 30 °C; concentration(Dabcyl-FRLKGGAPIKGV-Edans) 9e-06 to 8e-05 M, kcat 0.01 ± 0.0003 s^-1, Ki(Disulfaram) 2.01e-05 ± 7e-07 M, concentration(Disulfaram) 0 to 0.0002 M, Km(Dabcyl-FRLKGGAPIKGV-Edans) 3.05e-05 ± 1.8e-06 M, concentration(unknown compound) 6e-07 M
  - forward direction; rate law Michaelis-Menten; recombinant; pH 6.5, 30 °C; kcat 0.01 ± 0.0003 s^-1, concentration(unknown compound) 6e-07 M, Km(Dabcyl-FRLKGGAPIKGV-Edans) 2.88e-05 ± 4.6e-06 M, concentration(Dabcyl-FRLKGGAPIKGV-Edans) 9e-06 to 8e-05 M
  - forward direction; inhibited by Disulfaram
  - forward direction; inhibited by Disulfaram, Thioguanine
  - forward direction; inhibited by Mycophenolic acid, Disulfaram
  - forward direction; inhibited by Mycophenolic acid, Thioguanine, Disulfaram
Middle East respiratory syndrome-related coronavirus: enzyme, rep (K9N7C7), 1a (K9N638). Source: Thiopurine analogs and mycophenolic acid synergistically inhibit the papain-like protease of Middle East respiratory syndrome coronavirus (PMID 25542975).
  - forward direction; inhibited by N-Ethylmaleimide
  - forward direction; inhibited by Thioguanine; rate law Competitive inhibition; recombinant; pH 6.5, 30 °C; kcat 0.003833 ± 0.0003333 s^-1, concentration(Thioguanine) 0 to 5e-05 M, kcat/Km(Dabcyl-FRLKGGAPIKGV-Edans) 271.7 ± 50 M^-1 s^-1, Km(Dabcyl-FRLKGGAPIKGV-Edans) 1.41e-05 ± 2.3e-06 M, concentration(Dabcyl-FRLKGGAPIKGV-Edans) 4e-06 to 5e-05 M, Ki(Thioguanine) 9.1e-06 ± 1.2e-06 M
  - forward direction; inhibited by Mycophenolic acid; rate law Noncompetitive inhibition; recombinant; pH 6.5, 30 °C; concentration(Mycophenolic acid) 0 to 0.0005 M, Ki(Mycophenolic acid) 0.0002637 ± 1.38e-05 M, Km(Dabcyl-FRLKGGAPIKGV-Edans) 1.52e-05 ± 1.1e-06 M, concentration(Dabcyl-FRLKGGAPIKGV-Edans) 4e-06 to 5e-05 M, kcat 0.004333 ± 0.0001667 s^-1, kcat/Km(Dabcyl-FRLKGGAPIKGV-Edans) 285 ± 23.33 M^-1 s^-1
Middle East respiratory syndrome-related coronavirus: enzyme, rep (K9N7C7), 1a (K9N638). Source: Disulfiram can inhibit MERS and SARS coronavirus papain-like proteases via different modes (PMID 29289665).
  - forward direction; inhibited by Mycophenolic acid, Thioguanine, Disulfaram
Porcine epidemic diarrhea virus: enzyme, V5W8W2. Source: Porcine epidemic diarrhea virus papain-like protease 2 can be noncompetitively inhibited by 6-thioguanine (PMID 30138642).
  - forward direction; rate law Michaelis-Menten; recombinant; pH 6.5, 30 °C; concentration(Dabcyl-FRLKGGAPIKGV-Edans) 5e-06 to 5e-05 M, kcat/Km(Dabcyl-FRLKGGAPIKGV-Edans) 58.33 M^-1 s^-1, concentration(unknown compound) 3.85e-06 M, kcat 0.001083 ± 0.0001 s^-1, Km(Dabcyl-FRLKGGAPIKGV-Edans) 1.86e-05 ± 4.3e-06 M
  - forward direction
  - forward direction; inhibited by Thioguanine; rate law Noncompetitive inhibition; recombinant; pH 6.5, 30 °C; concentration(unknown compound) 3.85e-06 M, concentration(Thioguanine) 0 to 6e-05 M, concentration(Dabcyl-FRLKGGAPIKGV-Edans) 1e-05 to 5e-05 M, Ki(Thioguanine) 2.11e-05 ± 1.1e-06 M, Km(Dabcyl-FRLKGGAPIKGV-Edans) 1.86e-05 to 2.49e-05 ± 7.1e-06 M, kcat 0.0003 to 0.001067 ± 0.0001 s^-1
SARS coronavirus: enzyme, 1a (P0C6U8), rep (P0C6X7). Source: Thiopurine analogues inhibit papain-like protease of severe acute respiratory syndrome coronavirus (PMID 18313035).
  - forward direction; rate law Michaelis-Menten; recombinant; pH 6.8, 30 °C; Km(Dabcyl-FRLKGGAPIKGV-Edans) 2.52e-05 ± 5.1e-06 M, kcat/Km(Dabcyl-FRLKGGAPIKGV-Edans) 4400 ± 1200 M^-1 s^-1, concentration(Dabcyl-FRLKGGAPIKGV-Edans) 5e-07 to 2.5e-05 M, kcat 0.11 ± 0.02 s^-1
  - forward direction; rate law Michaelis-Menten; recombinant; pH 8, 30 °C; Km(Dabcyl-FRLKGGAPIKGV-Edans) 1.74e-05 ± 6.9e-06 M, kcat 0.06 ± 0.01 s^-1, kcat/Km(Dabcyl-FRLKGGAPIKGV-Edans) 3400 ± 1500 M^-1 s^-1, concentration(Dabcyl-FRLKGGAPIKGV-Edans) 5e-07 to 2.5e-05 M
  - forward direction; inhibited by Thioguanine; rate law Competitive inhibition; recombinant; pH 6.2, 30 °C; kcat/Km(Dabcyl-FRLKGGAPIKGV-Edans) 6500 ± 2000 M^-1 s^-1, concentration(unknown compound) 1e-07 M, concentration(Thioguanine) 0 to 0.0001 M, kcat 0.14 ± 0.02 s^-1, Ki(Thioguanine) 1.3e-05 ± 2.8e-06 M, Km(Dabcyl-FRLKGGAPIKGV-Edans) 2.15e-05 ± 6.1e-06 M, concentration(Dabcyl-FRLKGGAPIKGV-Edans) 5e-06 to 5e-05 M
  - forward direction; inhibited by 6-Mercaptopurine
SARS coronavirus: enzyme, 1a (P0C6U8), rep (P0C6X7). Source: Thiopurine analogs and mycophenolic acid synergistically inhibit the papain-like protease of Middle East respiratory syndrome coronavirus (PMID 25542975).
  - forward direction; inhibited by Mycophenolic acid
SARS coronavirus: enzyme, 1a (P0C6U8), rep (P0C6X7). Source: Disulfiram can inhibit MERS and SARS coronavirus papain-like proteases via different modes (PMID 29289665).
  - forward direction; inhibited by Disulfaram; rate law Competitive inhibition; recombinant; pH 6.5, 30 °C; concentration(Disulfaram) 0 to 0.0002 M, concentration(unknown compound) 5e-08 M, concentration(Dabcyl-FRLKGGAPIKGV-Edans) 9e-06 to 8e-05 M, Km(Dabcyl-FRLKGGAPIKGV-Edans) 1.83e-05 ± 2.3e-06 M, Ki(Disulfaram) 4.6e-06 ± 4e-07 M, kcat 0.17 ± 0.01 s^-1
  - forward direction; rate law Michaelis-Menten; recombinant; pH 6.5, 30 °C; kcat 0.18 ± 0.03 s^-1, concentration(unknown compound) 5e-08 M, Km(Dabcyl-FRLKGGAPIKGV-Edans) 1.95e-05 ± 4.9e-06 M, concentration(Dabcyl-FRLKGGAPIKGV-Edans) 9e-06 to 8e-05 M
  - forward direction
  - forward direction; inhibited by Disulfaram
  - forward direction; inhibited by Disulfaram, Thioguanine
  - forward direction; inhibited by Disulfaram, N-Ethylmaleimide
SARS coronavirus: enzyme, rep (P0C6X7), 1a (P0C6U8). Source: Thiopurine analogues inhibit papain-like protease of severe acute respiratory syndrome coronavirus (PMID 18313035).
  - forward direction; inhibited by 6-Mercaptopurine
  - forward direction; inhibited by Thioguanine
  - forward direction; inhibited by N-Ethylmaleimide
  - forward direction; rate law Michaelis-Menten; recombinant; pH 6.2, 30 °C; kcat 0.13 ± 0.01 s^-1, concentration(Dabcyl-FRLKGGAPIKGV-Edans) 5e-07 to 2.5e-05 M, Km(Dabcyl-FRLKGGAPIKGV-Edans) 2.27e-05 ± 3e-06 M, kcat/Km(Dabcyl-FRLKGGAPIKGV-Edans) 5700 ± 900 M^-1 s^-1
  - forward direction; inhibited by 6-Mercaptopurine; rate law Competitive inhibition; recombinant; pH 6.2, 30 °C; Km(Dabcyl-FRLKGGAPIKGV-Edans) 2.32e-05 ± 3.1e-06 M, concentration(Dabcyl-FRLKGGAPIKGV-Edans) 5e-06 to 5e-05 M, kcat 0.13 ± 0.01 s^-1, concentration(6-Mercaptopurine) 0 to 0.0001 M, concentration(unknown compound) 1e-07 M, Ki(6-Mercaptopurine) 1.92e-05 ± 1.6e-06 M, kcat/Km(Dabcyl-FRLKGGAPIKGV-Edans) 5600 ± 900 M^-1 s^-1
SARS coronavirus: enzyme, rep (P0C6X7), 1a (P0C6U8). Source: Disulfiram can inhibit MERS and SARS coronavirus papain-like proteases via different modes (PMID 29289665).
  - forward direction; inhibited by Disulfaram; rate law Mixed inhibition; recombinant; pH 6.5, 30 °C; concentration(Disulfaram) 0 to 0.0002 M, kcat 0.18 ± 0.01 s^-1, Ki(Disulfaram) 4.38e-05 ± 5.6e-06 M, Ki(Disulfaram) 6e-06 ± 1.1e-06 M, concentration(Dabcyl-FRLKGGAPIKGV-Edans) 9e-06 to 8e-05 M, concentration(unknown compound) 5e-08 M, Km(Dabcyl-FRLKGGAPIKGV-Edans) 1.95e-05 ± 2.5e-06 M
  - forward direction; inhibited by Disulfaram
Also curated for: Middle East respiratory syndrome-related coronavirus EC 3.4.22.n14 (PMID 25542975); Middle East respiratory syndrome-related coronavirus EC 3.4.22.n14 (PMID 29289665); Porcine epidemic diarrhea virus EC 3.4.22.n14 (PMID 30138642); SARS coronavirus EC 3.4.22.n14 (PMID 18313035); SARS coronavirus EC 3.4.22.n14 (PMID 25542975); SARS coronavirus EC 3.4.22.n14 (PMID 29289665).

Reaction: H2O + Dabcyl-FRLKGGAPIKGV-Edans <-> APIKGV-Edans + Dabcyl-FRLKGG (SABIO-RK)